Current model for FeMo-co biosynthesis and insertion into apo-NifDK
In vitro synthesis of the iron–molybdenum cofactor of nitrogenase from iron, sulfur, molybdenum, and homocitrate using purified proteins. Leonardo Curatti, et al. Proc Natl Acad Sci U S A. 2007 Nov 6;104(45):17626-17631. PMC2077076, F1

Current model for FeMo-co biosynthesis and insertion into apo-NifDK. The model shows in dark blue the core components of the FeMo-co biosynthesis pathway: NifB, NifEN, and NifH (this work). Simple [Fe-S] clusters (most likely [2Fe-2S] and [4Fe-4S]), which can be chemically reconstituted on NifB, are converted into NifB-co precursor in a reaction that requires SAM and reducing conditions. Presumably, NifS and NifU would be responsible for the synthesis of those “NifB-co precursors” on NifB in vivo (, ). NifB-co is a common precursor for the biosynthesis of FeMo-co and the cofactors for the alternative nitrogenases, iron–vanadium cofactor and iron-only cofactor. NifEN binds NifB-co and converts it into the VK cluster. Incorporation of Mo and R-homocitrate into the VK cluster and final assembly of FeMo-co require NifH and MgATP. The resulting FeMo-co is inserted into apo-NifDK to activate it. Analogous reactions are hypothesized to occur during the maturation of alternative nitrogenases. The model shows in light blue the other Nif/Naf proteins known to participate in FeMo-co biosynthesis and insertion into apo-NifDK. NifS, NifU, NifQ, and NifV provide physiologically relevant forms of Fe, S, Mo, and R-homocitrate. NifX and NafY may assist NifB, NifEN, and NifDK on FeMo-co precursor trafficking among them and may serve as a reservoir of precursors giving some buffering capacity to the pathway.

Candidate Homo sapiens genes, from OCR of the figure and alias matching: NFU1, FES, NFS1
